TET2: pathway-derived functional interactions
Reactome functional interaction network. Organism: Homo sapiens.

- TET2 is acted on by [expression control] POU2F2.